CDK11A (cyclin dependent kinase 11A)
Homo sapiens, PhosphoSitePlus kinase-substrate dataset

Notation: residue and position, then seven residues on each side, with modifiable residues in lower case

Substrates (2):
- CDK11B (cyclin dependent kinase 11B): T370 KHEYFREtPLPIDPS (in vivo and in vitro)
- SPDEF (SAM pointed domain containing ETS transcription factor): S238 SEESWTDsEVDssCS (in vivo and in vitro); S243 TDsEVDssCSGQPIH (in vivo and in vitro); S242 WTDsEVDssCSGQPI (in vivo and in vitro)
